Thiamine diphosphate biosynthesis in Bartonella bacilliformis (strain ATCC 35685 / KC583 / Herrer 020/F12,63)

Class: Cofactor biosynthesis

Member: Phosphomethylpyrimidine synthase, gene thiC (BARBAKC583_0446), UniProt A1US11, EC 4.1.99.17
  5-amino-1-(5-phospho-beta-D-ribosyl)imidazole + S-adenosyl-L-methionine = 4-amino-2-methyl-5-(phosphooxymethyl)pyrimidine + CO + 5'-deoxyadenosine + formate + L-methionine + 3 H(+) [RHEA:24840]
  Cofactors: [4Fe-4S] cluster
  Evidence for the pathway: by sequence model
Member: Thiazole synthase, gene thiG (BARBAKC583_0443), UniProt A1US08, EC 2.8.1.10
  [ThiS sulfur-carrier protein]-C-terminal-Gly-aminoethanethioate + 2-iminoacetate + 1-deoxy-D-xylulose 5-phosphate = [ThiS sulfur-carrier protein]-C-terminal Gly-Gly + 2-[(2R,5Z)-2-carboxy-4-methylthiazol-5(2H)-ylidene]ethyl phosphate + 2 H2O + H(+) [RHEA:26297]
  Location: Cytoplasm
  Evidence for the pathway: by sequence model
